RHEA:68596: (2E,6E)-farnesyl diphosphate = beta-cadinene + diphosphate

Left side:
- (2E,6E)-farnesyl diphosphate [2-trans,6-trans-farnesyl diphosphate(3−)]: CHEBI:175763; formula C15H25O7P2, charge -3; SMILES CC(C)=CCC/C(C)=C/CC/C(C)=C/COP(=O)([O-])OP(=O)([O-])[O-]
Right side:
- beta-cadinene [β-cadinene]: CHEBI:27723; formula C15H24, charge 0; SMILES CC1=CC[C@H]2C(C)=CC[C@@H](C(C)C)[C@@H]2C1
- diphosphate [diphosphate(3−)]: CHEBI:33019; formula HO7P2, charge -3; SMILES O=P([O-])([O-])OP(=O)([O-])O
Reaction SMILES (left to right): CC(C)=CCC/C(C)=C/CC/C(C)=C/COP(=O)([O-])OP(=O)([O-])[O-]>>[H][C@@]12CC=C(C)C[C@@]1([H])[C@H](C(C)C)CC=C2C.O=P([O-])([O-])OP(=O)([O-])O
Status: approved, chemically balanced.
Cross-references: MetaCyc RXN-8590
Comment: Published in: Kuo, P.-M., Hsu, K.-H., Lee, Y.-R., Chu, F.-H. and Wang, S.-Y. Isolation and characterization of beta-cadinene synthase cDNA from Chamaecyparis formosensis Matsum. Holzforschung (2012) 66:569-576. DOI:10.1515/hf-2011-0224

Enzymes curated in Swiss-Prot (1 proteins, 1 organisms):
- Chamaecyparis formosensis (Formosan cypress) (Cupressus formosensis): CAD, Sesquiterpene synthase Cad (I1ZHA5; physiological direction left-to-right; experimental)
